ERP2 (SGD:S000000005)
GO-CAM causal activity model. Organism: Saccharomyces cerevisiae S288C.

Annotated activities:
- ERP2 has no recorded molecular function [GO_REF:0000015]
- ERP2 acts in endoplasmic reticulum to Golgi vesicle-mediated transport (input GAS1) [PMID 10359606]
- ERP2 acts in protein retention in ER lumen (input KAR2) [PMID 10359606]
Other statements:
- ERP2 (located in COPII-coated ER to Golgi transport vesicle) [PMID 11157978]
- ERP2 (located in endoplasmic reticulum) [PMID 26928762]